Organism: Mus musculus
Source: miRTarBase
Content: experimentally tested microRNA to target interactions; genes are those of the organism named

Weak evidence from HITS-CLIP聽, PMID 24038734 (1):
Zxda

microRNA: hsa-miR-2052
